AIF1L (allograft inflammatory factor 1-like)
Signalling relations curated in SPIKE. Organism: Homo sapiens.

Interacts with: MPRIP [PMID 14743216]; RIPK3 (Y2H) [PMID 14743216, 17145710]